MNXR142773: DM m LPAREN em RPAREN 3gacpail prot hs

Reaction: M LPAREN em RPAREN 3gacpail prot hs [side 1] = M LPAREN em RPAREN 3gacpail prot hs [side 2]
Mass and charge balanced. Transport between compartments.

The same reaction in each source database:
- BiGG DM_m_em_3gacpail_prot_hs_r (DM m LPAREN em RPAREN 3gacpail prot hs): M LPAREN em RPAREN 3gacpail prot hs r [model boundary] = M LPAREN em RPAREN 3gacpail prot hs r [endoplasmic reticulum]
